Reaction: Na(+) [side 1] + (R)-noradrenaline [side 1] = Na(+) [side 2] + (R)-noradrenaline [side 2]
Mass and charge balanced. Transport between compartments.

The same reaction in each source database:
- BiGG: Sodium [cytosol] + Norepinephrine [cytosol] = Sodium [extracellular] + Norepinephrine [extracellular]
- VMH: Sodium [extracellular] + Norepinephrine [extracellular] => Sodium [cytosol] + Norepinephrine [cytosol]

Names: HMR 9615

Source identifiers: BiGG HMR_9615, VMH HMR_9615
MetaNetX MNXR158891
